EC 1.3.1.32: maleylacetate reductase (BRENDA) (part 2 of 2)
Reaction: 3-oxoadipate + NAD(P)+ = 2-maleylacetate + NAD(P)H + H+

Function:
- malfunction (cells bearing a disrupted hadD gene do not grow on plates with 2,4,6-TCP); Ralstonia pickettii [Hatta 2012]
- metabolism the enzyme is involved in degradation of hydroxyquinol; Rhodococcus jostii [Spence 2020]
- physiological function (maleylacetate reductase is responsible for 2,4,6-trichlorophenol degradation in Ralstonia pickettii DTP0602); Ralstonia pickettii [Hatta 2012]

Source tissue:
- enzyme is required for growth on 4-fluorobenzoate as sole carbon source; Cupriavidus necator [Seibert 2004]
- the enzyme is only present when cells grow on 4-chlorobenzenesulfonic acid; Pseudomonas aeruginosa [Blasco 2008]
- mycelium (grown in presence of vanillate); Sporotrichum pulverulentum [Buswell 1979]

Variants:
- C242A (the mutant shows 25% activity compared to the wild type enzyme); Rhizobium sp. [Fujii 2016]
- H243A (the mutant shows 0.4% activity compared to the wild type enzyme); Rhizobium sp. [Fujii 2016]
- Y326A (the mutant shows 6% activity compared to the wild type enzyme); Rhizobium sp. [Fujii 2016]

Subunits:
- x * 34000, SDS-PAGE; Rhodococcus jostii [Kasai 2015]
- x * 39183, mass spectrometry; Ralstonia sp. [Chauhan 2009]
- dimer; Pseudomonas aeruginosa, Cupriavidus necator, Cutaneotrichosporon cutaneum, Pseudomonas sp. [Kaschabek 1993, Seibert 1993, Mueller 1996]
- dimer (2 * 35000, SDS-PAGE); Cupriavidus necator [Seibert 1993]
- dimer (2 * 37000, SDS-PAGE); Pseudomonas sp., Pseudomonas aeruginosa [Kaschabek 1993, Kaschabek 1995, Mueller 1996]
- dimer (2 * 37000, homodimer); Pimelobacter simplex [Travkin 1999]
- dimer (2 * 40000, SDS-PAGE); Cutaneotrichosporon cutaneum [Gaal 1980, Seibert 1993]
- dimer (x-ray crystallography); Rhizobium sp. [Fujii 2008]
- homodimer (2 * 36406, calculated from amino acid sequence); Rhizobium sp. [Fujii 2016]
- monomer (gel filtration); Ralstonia sp. [Chauhan 2010]

Molecular weight:
- 18000 Da (strain PKO1); Pseudomonas sp. [Seibert 1993]
- 34000 Da (x * 34000, SDS-PAGE); Rhodococcus jostii [Kasai 2015]
- 35000 Da (2 * 35000, SDS-PAGE); Cupriavidus necator [Seibert 1993]
- 36000 Da (recombinant enzyme, determined by SDS-PAGE); Sphingobium chlorophenolicum [Chen 2009]
- 36406 Da (strain MTP-10005); Rhizobium sp. [Fujii 2016]
- 36410 Da (predicted); Rhizobium sp. [Yoshida 2006]
- 37000 Da (2 * 37000, SDS-PAGE); Pseudomonas sp., Pseudomonas aeruginosa [Kaschabek 1993, Kaschabek 1995, Mueller 1996]
- 37000 Da (2 * 37000, homodimer); Pimelobacter simplex [Travkin 1999]
- 37100 Da (SDS-PAGE); Sphingomonas sp. [Kolvenbach 2012]
- 38000 Da (SDS-PAGE); Rhodococcus opacus [Seibert 1998]
- 39183 Da (x * 39183, mass spectrometry); Ralstonia sp. [Chauhan 2009]
- 40000 Da (2 * 40000, SDS-PAGE); Cutaneotrichosporon cutaneum [Gaal 1980, Seibert 1993]
- 40000 Da (SDS-PAGE); Ralstonia sp. [Chauhan 2010]
- 40000 Da (gel filtration); Ralstonia sp. [Chauhan 2010]
- 56000 Da (gel filtration, Superdex 200); Cupriavidus necator [Seibert 1993]
- 72000 Da (analytical gel filtration); Cupriavidus necator [Seibert 1993]
- 74000 Da; Pseudomonas aeruginosa, Cutaneotrichosporon cutaneum [Kaschabek 1993, Mueller 1996]
- 74000 Da (gel filtration); Pseudomonas sp. [Kaschabek 1993, Mueller 1996]
- 81000 Da (gel filtration); Cutaneotrichosporon cutaneum [Gaal 1980]

pH optimum:
- 5.4; Pseudomonas sp. [Kaschabek 1993]
- 5.8; Pseudomonas aeruginosa [Mueller 1996]
- 6.5-7.8; Cutaneotrichosporon cutaneum [Gaal 1980, Seibert 1993]
- 7; Pseudomonas sp. [Zhang 2012]
- 7 (assay at); Sphingomonas sp., Ralstonia pickettii [Kolvenbach 2012, Hatta 2012]
- 7 (in Tris-HCl); Sphingobium chlorophenolicum [Chen 2009]
- 7-7.1; Pimelobacter simplex [Travkin 1999]
- 7.5; Cupriavidus necator [Seibert 1993]
- 7.5 (assay at); Cupriavidus necator, Ralstonia sp. [Perez-Pantoja 2009, Chauhan 2010]

pH range:
- 5-9; Pseudomonas sp. [Zhang 2012]
- 6-8.5; Cupriavidus necator [Seibert 1993]

Temperature optimum:
- 30 °C (assay at); Ralstonia pickettii [Hatta 2012]
- 40 °C; Pseudomonas sp. [Zhang 2012]
- 45 °C; Pseudomonas aeruginosa [Mueller 1996]
- 50 °C; Pseudomonas sp., Pimelobacter simplex [Kaschabek 1993, Travkin 1999]

Temperature range:
- 20-70 °C; Pseudomonas sp. [Zhang 2012]
- 5-60 °C; Pseudomonas sp. [Kaschabek 1993]

pH stability:
- 10 (enzyme retains 58% activity after 30 min at pH 10); Pseudomonas sp. [Zhang 2012]
- 5.5 (PcpE loses approximately 60% of its maximal activity); Sphingobium chlorophenolicum [Chen 2009]
- 5.8 (activity drastically reduced at pH values below); Pseudomonas aeruginosa [Mueller 1996]
- 6.5-8.5; Cupriavidus necator [Seibert 1993]
- 8 (PcpE loses approximately 60% of its maximal activity); Sphingobium chlorophenolicum [Chen 2009]

Thermal stability:
- 60 °C (enzyme retains 10% activity after 20 min at 60°C); Pseudomonas sp. [Zhang 2012]

Stability:
- addition of DTT significantly stabilized enzyme; Cupriavidus necator [Seibert 1993]
- enzyme is very unstable; Pimelobacter simplex [Travkin 1999]
- highly unstable and prone to precipitation at a concentration of 1 mg/ml or more in 50 mM Tris-Cl (pH 8.0) containing 50 mM NaCl at ambient temperatures. The stability of MaR can be improved by the addition of glycerol (at 30% v/v concentration) or by increasing the NaCl concentration (up to 1 M); Ralstonia sp. [Chauhan 2010]

Storage:
- -20°C, 100 mM Tris/HCl buffer, pH 7.0, containing 50% (vol/vol) glycerol, 1 mM dithioerythritol and 0.5 mM EDTA, purified enzyme retains 80% of its initial activity after storage for 2 months; Pseudomonas sp. [Kaschabek 1993]
- -20°C, 30% glycerol, 4 months, enzyme retains its activity; Ralstonia sp. [Chauhan 2010]
- -23°C, purified enzyme in 50 mM Tris-HCl, pH 7.5, 0.5 mM DTT, 0.1 mM EDTA after freezing, storage overnight and rethawing 35% loss of activity; Cupriavidus necator [Seibert 1993]
- -25°C, 50 mM Tris/H2SO4 buffer, pH 7.6, can be stored for several months without loss of activity; Cutaneotrichosporon cutaneum [Gaal 1980]
- -70°C, 30% glycerol, 6 months, enzyme retains its activity; Ralstonia sp. [Chauhan 2010]
- 4°C, 30% glycerol, 3 weeks, enzyme retains its activity; Ralstonia sp. [Chauhan 2010]
- 4°C, purified enzyme can be stored in 50 mM Tris-HCl, pH 7.5, 0.5 mM DTT, 0.1 mM EDTA with slight loss of activity, 36% in 3 weeks; Cupriavidus necator [Seibert 1993]
- 5°C, 50 mM Tris/H2SO4 buffer, pH 7.6, can be stored for several days without loss of activity; Cutaneotrichosporon cutaneum [Gaal 1980]

Crystal structure:
- purified recombinant His-tagged wild-type and SeMet-labeled PnpD, the sitting-drop vapour-diffusion method, 0.002 ml of 15 mg/ml protein in 20 mM Tris, pH 8.0, 5 mM NADH, and 20 mM NaCl are mixed with 0.002 ml of precipitant solution containing 0.2 M ammonium phosphate dibasic and 20% w/v PEG 3350, equilibration against 0.2 ml of reservoir solution, 20°C, X-ray diffraction structure determination and analysis at 2.9 A resolution; Ralstonia sp. [Chauhan 2009]
- sitting drop vapor diffusion method, using 1.1-1.4 M ammonium sulfate, 0.1 M sodium chloride, 2% (w/v) benzamidine-HCl and 0.1 M Na HEPES pH 7.5 at 20°C; Rhizobium sp. [Fujii 2016]
- sitting drop vapour diffusion method, using ammonium sulfate as the precipitating agent, at 20°C; Rhizobium sp. [Fujii 2008]

Cloning:
- cloned and expressed in Escherichia coli; Ralstonia pickettii [Hatta 2012]
- cloning of the clcE gene encoding maleylacetate reductase from Pseudomonas sp. strain B13; Pseudomonas sp. [Kasberg 1997]
- expressed in Escherichia coli; Rhizobium sp., Pseudomonas sp., Sphingomonas sp., Ralstonia sp. [Fujii 2008, Zhang 2012, Kolvenbach 2012, Chauhan 2010]
- expressed in Escherichia coli BL21(DE3) cells; Rhodococcus jostii [Kasai 2015]
- gen tftE cloned and overexpressed in Escherichia coli; Burkholderia cepacia [Daubaras 1996, Kasberg 1997]
- gene macA coding for one of two maleylacetate reductases cloned; Rhodococcus opacus [Seibert 1998]
- gene macA, DNA sequence determination and analysis, gene cluster analysis, the cluster also comprises genes macB and macR, phylogenetic analysis, subcloning in Escherichia coli strain DH5alpha, overexpression in Escherichia coli strain BL21(DE3); Cupriavidus necator [Seibert 2004]
- gene pnpD, expression of N-terminally His-tagged wild-type and SeMet-labeled PnpD in Escherichia coli BL21 (DE3); Ralstonia sp. [Chauhan 2009]
- into a pT7Blue T-Vector and expressed in Escherichia coli BL21 Star (DE3); Rhizobium sp. [Yoshida 2006]
- maleylacetate reductase gene cloned and sequenced; Pseudomonas fluorescens [Seibert 1998]
- maleylacetate reductase genes from Alcaligenes eutrophus JMP289 and 335 cloned; Cupriavidus necator [Seibert 1998]
- overexpression in Escherichia coli BL21-AI cells; Sphingobium chlorophenolicum [Chen 2009]
- the chromosome of the nonfluorescent Pseudomonas sp. strain PKO1 cloned using plasmid pRO1727, the 0.5 kb BamH1 DNA fragment contains the gene for maleylacetate reductase, cloned mar gene is carried in cells of Pseudomonas aeruginosa and Pseudomonas putida; Pseudomonas sp. [Kukor 1989]
- the hqoD gene is cloned downstream of the arabinose-inducible promoter PBAD in the pBS1 vector to generate pBS1hqoD plasmids and transferred to Pseudomonas putida KT2442; Cupriavidus necator [Perez-Pantoja 2009]
- the hxqD gene is cloned downstream of the arabinose-inducible promoter PBAD in the pBS1 vector to generate pBS1hxqD plasmids and transferred to Pseudomonas putida KT2442; Cupriavidus necator [Perez-Pantoja 2009]
- the tcpD gene is cloned downstream of the arabinose-inducible promoter PBAD in the pBS1 vector to generate pBS1tcpD, plasmids and transferred to Pseudomonas putida KT2442; Cupriavidus necator [Perez-Pantoja 2009]

Purification:
- native enzyme partially by anion exchange chromatography; Pseudomonas aeruginosa [Blasco 2008]
- native enzyme, over 246fold by several chromatographic steps; Cupriavidus necator [Seibert 2004]
- purified 433fold using DEAR-Toyopearl column chromatography, phenyl-sepharose column chromatography and Mono Q column chromatography; Ralstonia pickettii [Hatta 2012]
- purified from a MacA overexpressing Escherichia coli clone; Rhodococcus opacus [Seibert 1998]
- purified from induced 4-chlorophenol grown cells; Rhodococcus opacus [Seibert 1998]
- purified from recombinant Escherichia coli cells; Burkholderia cepacia [Daubaras 1996]
- recombinant His-tagged wild-type and SeMet-labeled PnpD from Escherichia coli BL21 (DE3) by nickel affinity chromatography; Ralstonia sp. [Chauhan 2009]
- recombinant poly-His tagged PcpE is purified to higher than 95% purity using affinity chromatography with a Ni-NTA agarose column; Sphingobium chlorophenolicum [Chen 2009]

Application:
- graDAFCBE genes are responsible as an operon for the growth of Rhizobium sp. strain MTP-10005 on gamma-resorcylate and are probably regulated by GraR at the transcriptional level, first report of the gamma-resorcylate catabolic pathway in an aerobic bacterium; Rhizobium sp. [Yoshida 2006]
- biotechnology (Sphingobium chlorophenolicum has assembled new catabolic pathways to degrade pentachlorophenol and use the ring-cleavage products as their carbon sources); Sphingobium chlorophenolicum [Chen 2009]

Names used:
- GraC; Rhizobium sp. [Yoshida 2006, Fujii 2016]
- hadD; Ralstonia pickettii [Hatta 2012]
- hqdD; Sphingomonas sp. [Kolvenbach 2012]
- HqoD; Cupriavidus necator [Perez-Pantoja 2009]
- HqoD (gene product shows MAR activity); Cupriavidus necator [Perez-Pantoja 2009]
- HxqD; Cupriavidus necator [Perez-Pantoja 2009]
- MAA reductase; Pseudomonas sp. [Kukor 1989]
- maleylacetate reductase; Pseudomonas aeruginosa, Sphingobium chlorophenolicum, Cupriavidus necator, Pseudomonas sp., Sphingomonas sp., Ralstonia pickettii, Ralstonia sp. [Blasco 2008, Chen 2009, Perez-Pantoja 2009, Zhang 2012, Kolvenbach 2012, Hatta 2012, Chauhan 2010]
- MAR; Pseudomonas aeruginosa, Cupriavidus necator, Ralstonia sp. [Mueller 1996, Perez-Pantoja 2009, Chauhan 2010, Swain 2013]
- PcpE; Sphingobium chlorophenolicum [Chen 2009]
- pdcF; Pseudomonas sp. [Zhang 2012]
- PnpD; Ralstonia sp. [Chauhan 2009, Chauhan 2010]
- TcpD; Cupriavidus necator [Perez-Pantoja 2009]
- tfdF; Cupriavidus necator [Kumar 2016]
- tsdD; Rhodococcus jostii [Kasai 2015]

References:
[Gaal 1980] Gaal, A.B.; Neujahr, H.Y. Maleylacetate reductase from Trichosporon cutaneum (1980), Biochem. J., 185, 783-786.
[Kukor 1989] Kukor, J.J.; Olsen, R.H.; Siak, J.S. Recruitment of a chromosomally encoded maleylacetate reductase for degradation of 2,4-dichlorophenoxyacetic acid by plasmid pJP4 (1989), J. Bacteriol., 171, 3385-3390.
[Kaschabek 1993] Kaschabek, S.R.; Reineke, W. Degradation of chloroaromatics: purification and characterization of maleylacetate reductase from Pseudomonas sp. strain B13 (1993), J. Bacteriol., 175, 6075-6081.
[Seibert 1993] Seibert, V.; Stadler-Fritzsche, K.; Schloemann, M. Purification and characterization of maleylacetate reductase from Alcaligenes eutrophus JMP134(pJP4) (1993), J. Bacteriol., 175, 6745-6754.
[Kaschabek 1995] Kaschabek, S.R.; Reineke, W. Maleylacetate reductase of Pseudomonas sp. strain B13: specificity of substrate conversion and halide elimination (1995), J. Bacteriol., 177, 320-325.
[Daubaras 1996] Daubaras, D.L.; Saido, K.; Chakrabarty, A.M. Purification of hydroxyquinol 1,2-dioxygenase and maleylacetate reductase: the lower pathway of 2,4,5-trichlorophenoxyacetic acid metabolism by Burkholderia cepacia AC1100 (1996), Appl. Environ. Microbiol., 62, 4276-4279.
[Mueller 1996] Mueller, D.; Schloemann, M.; Reineke, W. Maleylacetate reductases in chloroaromatic-degrading bacteria using the modified ortho pathway: comparison of catalytic properties (1996), J. Bacteriol., 178, 298-300.
[Kasberg 1997] Kasberg, T.; Seibert, V.; Schlomann, M.; Reineke, W. Cloning, characterization, and sequence analysis of the clcE gene encoding the maleylacetate reductase of Pseudomonas sp. strain B13 (1997), J. Bacteriol., 179, 3801-3803.
[Seibert 1998] Seibert, V.; Kourbatova, E.M.; Golovleva, L.A.; Schlomann, M. Characterization of the maleylacetate reductase MacA of Rhodococcus opacus 1CP and evidence for the presence of an isofunctional enzyme (1998), J. Bacteriol., 180, 3503-3508.
[Travkin 1999] Travkin, V.M.; Linko, E.V.; Golovleva, L.A. Purification and characterization of maleylacetate reductase from Nocardioides simplex 3E utilizing phenoxyalcanoic herbicides 2,4-D and 2,4,5-T (1999), Biochemistry (Moscow), 64, 625-630.
[Buswell 1979] Buswell, J.A.; Eriksson, K.E. Aromatic ring cleavage by the white-rot fungus Sporotrichum pulverulentum (1979), FEBS Lett., 104, 258-260.
[Seibert 2004] Seibert, V.; Thiel, M.; Hinner, I.S.; Schlomann, M. Characterization of a gene cluster encoding the maleylacetate reductase from Ralstonia eutropha 335T, an enzyme recruited for growth with 4-fluorobenzoate (2004), Microbiology, 150, 463-472.
[Yoshida 2006] Yoshida, M.; Oikawa, T.; Obata, H.; Abe, K.; Mihara, H.; Esaki, N. Biochemical and genetic analysis of the gamma-resorcylate (2,6-dihydroxybenzoate), aatabolic pathway in Rhizobium sp. strain MTP-10005: Identification and functional analysis of its gene cluster (2006), J. Bacteriol., 189, 1573-1581.
[Fujii 2008] Fujii, T.; Goda, Y.; Yoshida, M.; Oikawa, T.; Hata, Y. Crystallization and preliminary X-ray diffraction studies of maleylacetate reductase from Rhizobium sp. strain MTP-10005 (2008), Acta Crystallogr. Sect. F, 64, 737-739.
[Blasco 2008] Blasco, R.; Ramos, J.L.; Wittich, R.M. Pseudomonas aeruginosa strain RW41 mineralizes 4-chlorobenzenesulfonate, the major polar by-product from DDT manufacturing (2008), Environ. Microbiol., 10, 1591-1600.
[Chen 2009] Chen, L.; Maloney, K.; Krol, E.; Zhu, B.; Yang, J. Cloning, overexpression, purification, and characterization of the maleylacetate reductase from Sphingobium chlorophenolicum strain ATCC 53874 (2009), Curr. Microbiol., 58, 599-603.
[Perez-Pantoja 2009] Perez-Pantoja, D.; Donoso, R.N.; Sanchez, M.A.; Gonzalez, B. Genuine genetic redundancy in maleylacetate reductase encoding genes involved in degradation of haloaromatic compounds by Cupriavidus necator JMP134 (2009), Microbiology, 155, 3641-3651.
[Chauhan 2009] Chauhan, A.; Islam, Z.; Jain, R.K.; Karthikeyan, S. Expression, purification, crystallization and preliminary X-ray analysis of maleylacetate reductase from Burkholderia sp. strain SJ98 (2009), Acta Crystallogr. Sect. F, 65, 1313-1316.
[Zhang 2012] Zhang, S.; Sun, W.; Xu, L.; Zheng, X.; Chu, X.; Tian, J.; Wu, N.; Fan, Y. Identification of the para-nitrophenol catabolic pathway, and characterization of three enzymes involved in the hydroquinone pathway, in Pseudomonas sp. 1-7 (2012), BMC Microbiol., 12, 27.
[Kolvenbach 2012] Kolvenbach, B.A.; Dobrowinski, H.; Fousek, J.; Vlcek, C.; Schaeffer, A.; Gabriel, F.L.; Kohler, H.P.; Corvini, P.F. An unexpected gene cluster for downstream degradation of alkylphenols in Sphingomonas sp. strain TTNP3 (2012), Appl. Microbiol. Biotechnol., 93, 1315-1324.
[Hatta 2012] Hatta, T.; Fujii, E.; Takizawa, N. Analysis of two gene clusters involved in 2,4,6-trichlorophenol degradation by Ralstonia pickettii DTP0602 (2012), Biosci. Biotechnol. Biochem., 76, 892-899.
[Chauhan 2010] Chauhan, A.; Pandey, G.; Sharma, N.K.; Paul, D.; Pandey, J.; Jain, R.K. p-Nitrophenol degradation via 4-nitrocatechol in Burkholderia sp. SJ98 and cloning of some of the lower pathway genes (2010), Environ. Sci. Technol., 44, 3435-3441.
[Kasai 2015] Kasai, D.; Araki, N.; Motoi, K.; Yoshikawa, S.; Iino, T.; Imai, S.; Masai, E.; Fukuda, M. gamma-Resorcylate catabolic-pathway genes in the soil actinomycete Rhodococcus jostii RHA1 (2015), Appl. Environ. Microbiol., 81, 7656-7665.
[Kumar 2016] Kumar, A.; Trefault, N.; Olaniran, A.O. Microbial degradation of 2,4-dichlorophenoxyacetic acid: Insight into the enzymes and catabolic genes involved, their regulation and biotechnological implications (2016), Crit. Rev. Microbiol., 42, 194-208.
[Swain 2013] Swain, S. In silico approach in the prediction and analysis of the three-dimensional structure of maleylacetate reductase: A biodegrading protein (2013), Int. J. Bioautomation, 17, 217-226.
[Fujii 2016] Fujii, T.; Sato, A.; Okamoto, Y.; Yamauchi, T.; Kato, S.; Yoshida, M.; Oikawa, T.; Hata, Y. The crystal structure of maleylacetate reductase from Rhizobium sp. strain MTP-10005 provides insights into the reaction mechanism of enzymes in its original family (2016), Proteins, 84, 1029-1042.
[Spence 2020] Spence, E.M.; Scott, H.T.; Dumond, L.; Calvo-Bado, L.; di Monaco, S.; Williamson, J.J.; Persinoti, G.F.; Squina, F.M.; Bugg, T.D.H. The hydroxyquinol degradation pathway in Rhodococcus jostii RHA1 and Agrobacterium species is an alternative pathway for degradation of protocatechuic acid and lignin fragments (2020), Appl. Environ. Microbiol., 86, e01561-20 .